EC 1.1.1.85: 3-isopropylmalate dehydrogenase (BRENDA) (part 1 of 8)
Reaction: (2R,3S)-3-isopropylmalate + NAD+ = (2S)-2-isopropyl-3-oxosuccinate + NADH + H+
Class: Oxidoreductases > Acting on the CH-OH group of donors > With NAD+ or NADP+ as acceptor
Synonyms: 2-hydroxy-4-methyl-3-carboxyvalerate:NAD+ oxidoreductase, 2R,3S-isopropylmalate:NAD+ oxidoreductase (decaboxylating), 3-IPM dehydrogenase, 3-IPM-DH, 3-isopropylmalate dehydrogenase, 3-isopropylmalateDH, APS IPMDH, beta-IPM dehydrogenase, beta-IPMDH, beta-isopropylmalate dehydrogenase, beta-isopropylmalic enzyme, Bs3-isopropylmalateDH, dehydrogenase, 3-isopropylmalate, IMDH, IPMDH, IPMDH1, IPMDH2, IPMDH3, isopropylmalate dehydrogenase, leuB, NAD-dependent isopropylmalate dehydrogenase, Saci_0600, SbIPMDH, SoIPMDH, threo-Ds-3-isopropylmalate dehydrogenase, Tt-beta-3-isopropylmalateDH, two-domain 3-isopropylmalate dehydrogenase, Ydr417cp
BRENDA pathways: C4 and CAM-carbon fixation; alanine metabolism; citric acid cycle; gluconeogenesis; leucine metabolism; methylaspartate cycle; photosynthesis
KEGG pathways: Biosynthesis of secondary metabolites; Butanoate metabolism; C5-Branched dibasic acid metabolism; Carbon fixation in photosynthetic organisms; Glucosinolate biosynthesis; Glyoxylate and dicarboxylate metabolism; Methane metabolism; Microbial metabolism in diverse environments; Pyruvate metabolism; Valine, leucine and isoleucine biosynthesis
MetaCyc pathways: (S)-lactate fermentation to propanoate, acetate and hydrogen; 3-methylbutanol biosynthesis (engineered); C4 photosynthetic carbon assimilation cycle, NAD-ME type; C4 photosynthetic carbon assimilation cycle, NADP-ME type; C4 photosynthetic carbon assimilation cycle, PEPCK type; D-malate degradation; L-carnitine degradation II; L-isoleucine biosynthesis II; L-leucine biosynthesis; L-malate degradation II; TCA cycle I (prokaryotic); TCA cycle II (plants and fungi); TCA cycle III (animals); TCA cycle IV (2-oxoglutarate decarboxylase); TCA cycle V (2-oxoglutarate synthase); TCA cycle VIII (Chlamydia); anaerobic energy metabolism (invertebrates, cytosol); anaerobic energy metabolism (invertebrates, mitochondrial); butanol and isobutanol biosynthesis (engineered); chitin deacetylation; formaldehyde assimilation I (serine pathway); gluconeogenesis I; gluconeogenesis III; glyoxylate cycle; incomplete reductive TCA cycle; malate/L-aspartate shuttle pathway; methylaspartate cycle; mixed acid fermentation; pyruvate fermentation to propanoate I; reductive TCA cycle I; reductive TCA cycle II; superpathway of glyoxylate cycle and fatty acid degradation

Protein:
- Bacillus subtilis, Thermus thermophilus, Acidithiobacillus ferrooxidans, Saccharomyces cerevisiae, Candida albicans, Cyberlindnera jadinii, Escherichia coli, [Bacillus] caldolyticus, [Bacillus] caldotenax, Weizmannia coagulans, Saccharomyces cerevisiae SK103, Pseudomonas aeruginosa, Salmonella enterica subsp. enterica serovar Typhimurium, Sulfolobus sp., Sulfolobus sp. 7, Methanocaldococcus jannaschii, Alvinella pompejana, Vibrio sp., Vibrio sp. I5, Shewanella oneidensis, Shewanella benthica, Shewanella benthica DB21MT-2, Escherichia coli BW25113 [Onodera 1991, Yamada 1990, Inagaki 1990, Kakinuma 1989, Kohlhaw 1988, Katsube 1988, Jenkinson 1988, Hamasawa 1987, Sekiguchi 1986a, Sekiguchi 1986b, Sekiguchi 1984, Tanaka 1981, Hsu 1980, Rabin 1969, Parsons 1969, Burns 1963, Croft 1987, Wallon 1997a, Searles 1988, Dean 1995, Suzuki 2001, Aoshima 1997, Akanuma 1997, Chen 1996, Qu 2001]
- further papers [Matsunami 1998, Yoda 1995, Kawaguchi 1993, Wallon 1997b, Hurley 1994, Imada 1998, Moriyma 1995, Tsuchiya 1997, Suzuki 2002, Ohkuri 2003, Lunzer 2005, Suzuki 1998, Drevland 2007, Lee 2008, Ohkuri 2007, Graczer 2009, Hajdu 2009, Kasahara 2009, Graczer 2013, Graczer 2011a, Hamajima 2014, Hamajima 2016, Pallo 2014, Khan 2020]
- M588; Clostridium butyricum, Clostridium butyricum M588 [Ishi 1983]
- No 1023; Acetobacter aceti, Acetobacter aceti No 1023 [Okumura 1988]
- TIT 01010; Citrobacter freundii, Citrobacter freundii TIT 01010 [Urano 1985, Karube 1984]
- ecotype Col-1, genes IMD1, IMD2, and IMD3; Arabidopsis thaliana [Nozawa 2005]
- no 38-2; Bacillus sp. (in: Bacteria), Bacillus sp. (in: Bacteria) no 38-2 [Kato 1984]
- strain leu A-124; Salmonella enterica subsp. enterica serovar Typhimurium [Parsons 1970]
- two ancestral sequences of 3-isopropylmalate dehydrogenase (ancIPMDH-IQ and ancIPMDH-ML) are designed by an ancestral sequence reconstruction technique based on a phylogenetic analysis of extant homologous amino acid sequences. Genes encoding the designed sequences are artificially synthesized and expressed in Escherichia coli. They have considerably higher low-temperature catalytic activity as compared with the Thermus thermophilus enzyme; synthetic construct [Furukawa 2020]
- hicd (Q72IW9); Thermus thermophilus [Suzuki 2010]
- HMPREF1544_09430 (S2J6B8); Mucor circinelloides, Mucor circinelloides WJ11 [Tang 2020]
- IMDH2 (P93832), IMDH1 (Q9FMT1) (IMDH2 (P93832): isoform IPMDH2; IMDH1 (Q9FMT1): isoform IPMDH3); Arabidopsis thaliana [He 2011b]
- IMDH2 (P93832), IMDH1 (Q9FMT1), IMDH3 (Q9SA14); Arabidopsis thaliana, Arabidopsis thaliana Col0 [Chen 2021]
- IMDH2 (P93832), IMDH1 (Q9FMT1), IMDH3 (Q9SA14) (IMDH2 (P93832): ecotype Columbia; IMDH1 (Q9FMT1): ecotype Columbia; IMDH3 (Q9SA14): ecotype Columbia); Arabidopsis thaliana [He 2013]
- IMDH2 (P93832), IMDH1 (Q9FMT1), IMDH3 (Q9SA14) (IMDH2 (P93832): isoform IPMDH2; IMDH1 (Q9FMT1): isoform IPMDH3; IMDH3 (Q9SA14): isoform IPMDH1); Arabidopsis thaliana [He 2011a]
- LEU2 (O60027) (i.e. Eremothecium gossypii, gene leu2); Eremothecium gossypii [Kalinina 2006]
- LEU2 (O94114) (gene leu2); Scheffersomyces stipitis [Kalinina 2006]
- LEU2 (P07139) (gene leu2); Candida maltosa [Kalinina 2006]
- LEU2 (P08791) (gene leu2); Cyberlindnera jadinii [Kalinina 2006]
- LEU2 (P34733) (gene leu2); Ogataea angusta [Kalinina 2006]
- LEU2 (Q01987) (gene leu2); [Candida] boidinii [Kalinina 2006]
- LEU2 (Q6PY58) (strain C175/CBS 8195, gene LEU2); Kazachstania humilis, Kazachstania humilis C175 / CBS 8195 [Turakainen 2005]
- leu2A (P87256) (gene leu2A); Aspergillus niger [Kalinina 2006]
- leuB (D2YZL2); Shewanella benthica, Shewanella benthica DB21 MT-2, Shewanella benthica DB21MT-2 [Kasahara 2009, Nagae 2012b, Ohmae 2018]
- leuB (P24015) (gene leuB); Leptospira interrogans [Kalinina 2006]
- leuB (P24098) (gene leuB); Thermus aquaticus [Kalinina 2006]
- leuB (P24404) (gene leuB); Agrobacterium tumefaciens [Kalinina 2006]
- leuB (P30125); Escherichia coli [Graczer 2009]
- leuB (P30125) (gene leuB); Escherichia coli [Kalinina 2006]
- leuB (P31958); Clostridium pasteurianum [Kalinina 2006]
- leuB (P37412) (gene leuB); Salmonella enterica subsp. enterica serovar Typhimurium [Kalinina 2006]
- leuB (P50455); Sulfurisphaera tokodaii, Sulfurisphaera tokodaii 7 [Suzuki 1997, Miyazaki 2001]
- leuB (P50455) (gene leuB); Sulfurisphaera tokodaii [Sasaki 2008]
- leuB (P54354) (gene leuB); Bacteroides fragilis [Kalinina 2006]
- leuB (P61494); Thermus thermophilus [Kotsuka 1996]
- leuB (P61494) (gene leuB); Thermus thermophilus HB27 / ATCC BAA-163 / DSM 7039 [Kalinina 2006]
- leuB (P61494), leuB (P61495) (leuB (P61494): gene leuB; leuB (P61495): gene leuB); Thermus thermophilus [Kalinina 2006]
- leuB (P94929) (gene leuB); Mycobacterium tuberculosis variant bovis [Kalinina 2006]
- leuB (P96197); Azotobacter vinelandii [Kalinina 2006]
- leuB (P9WKK9); Mycobacterium tuberculosis, Mycobacterium tuberculosis H37Rv [Singh 2005]
- leuB (Q00412); Arthrospira platensis [Kalinina 2006]
- leuB (Q4JB37); Sulfolobus acidocaldarius, Sulfolobus acidocaldarius MW001 [Takahashi 2016]
- leuB (Q56268) (gene leuB); Acidithiobacillus ferrooxidans [Kalinina 2006]
- leuB (Q5SIY4); Thermus thermophilus, Thermus thermophilus HB8 / ATCC 27634 / DSM 579, Thermus thermophilus ATCC 27634 [Graczer 2007, Graczer 2009, Merli 2010, Nango 2009, Graczer 2011b, Graczer 2016, Graczer 2015, Sharma 2015, Sharma 2020, Akanuma 2019]
- leuB (Q5SIY4) (gene leuB); Thermus thermophilus [Watanabe 2006a, Watanabe 2006b]
- leuB (Q8E9N3); Shewanella oneidensis, Shewanella oneidensis MR-1 / ATCC 700550 [Nagae 2012a, Nagae 2012b, Hamajima 2016, Ohmae 2018]
- LEUC (Q9Y897) (i.e. Septoria tritici, gene leuC); Zymoseptoria tritici [Kalinina 2006]
- P29102; Brassica napus [Kalinina 2006]
- P93882; Arabidopsis thaliana [Lee 2016]
- YDR417C (P87267) (orf Ydr417C); Saccharomyces cerevisiae [Kalinina 2006]

Reaction and mechanism:
- (2R,3S)-3-isopropylmalate + NAD+ = (2S)-2-isopropyl-3-oxosuccinate + NADH + H+ (the oxidative decarboxylation of 2-hydroxy acid substrates by the enzyme occurs via a random kinetic mechanism with the formation of two abortive complexes: enzyme-NADH-substrate and enzyme-NADH-inhibitor); Thermus thermophilus [Dean 1995]

Natural substrates and products:
- the enzyme catalyzes a step in leucine biosynthesis; Escherichia coli [Lunzer 2005]
- (2R,3S)-3-isopropylmalate + NAD+ -> (2S)-2-isopropyl-3-oxosuccinate + NADH + H+; Thermus thermophilus, Shewanella oneidensis, Shewanella benthica, Shewanella benthica DB21MT-2, Shewanella oneidensis MR-1 / ATCC 700550, Sulfolobus acidocaldarius, Sulfolobus acidocaldarius MW001, Thermus thermophilus HB8 / ATCC 27634 / DSM 579, Arabidopsis thaliana [Graczer 2016, Hamajima 2014, Hamajima 2016, Takahashi 2016, Graczer 2015, Sharma 2015, He 2013]
- (2R,3S)-3-isopropylmalate + NAD+ -> 2-oxoisocaproate + NADH + H+ + CO2 (enzyme is involved in leucine biosynthesis); Salmonella enterica subsp. enterica serovar Typhimurium [Parsons 1969]
- (2R,3S)-3-isopropylmalate + NAD+ -> 2-oxoisocaproate + NADH + H+ + CO2 (enzyme of leucine biosynthesis); Thermus thermophilus [Tanaka 1981]
- (2R,3S)-3-isopropylmalate + NAD+ -> 2-oxoisocaproate + NADH + H+ + CO2 (key enzyme in leucine biosynthesis); Thermus thermophilus, Acidithiobacillus ferrooxidans [Aoshima 1997, Matsunami 1998]
- (2R,3S)-3-isopropylmalate + NAD+ -> 2-oxoisocaproate + NADH + H+ + CO2 (penultimate step in leucine biosynthesis); Salmonella enterica subsp. enterica serovar Typhimurium [Parsons 1970]
- (2R,3S)-3-isopropylmalate + NAD+ -> 2-oxoisocaproate + NADH + H+ + CO2 (the enzyme catalyzes the third pathway-specific reaction in the biosynthesis of leucine); Saccharomyces cerevisiae [Kohlhaw 1988]
- (2R,3S)-3-isopropylmalate + NAD+ -> 4-methyl-2-oxopentanoate + CO2 + NADH + H+; Thermus thermophilus [Akanuma 2019]
- (2R,3S)-3-isopropylmalate + NAD+ -> 4-methyl-2-oxovalerate + CO2 + NADH + H+; Arabidopsis thaliana [Lee 2016]
- (2R,3S)-3-isopropylmalate + NAD+ -> ? (the enzyme is enzyme involved in leucine biosynthesis); Sulfurisphaera tokodaii [Sasaki 2008]
- (2R,3S)-3-isopropylmalate + NAD+ <=> (2S)-2-isopropyl-3-oxosuccinate + NADH + H+; Thermus thermophilus [Pallo 2014]
- (2R,3S)-3-isopropylmalate + NAD+ => 4-methyl-2-oxopentanoate + CO2 + NADH + H+; Shewanella benthica, Shewanella oneidensis, Shewanella benthica DB21MT-2, Escherichia coli, Escherichia coli BW25113, synthetic construct [Ohmae 2018, Khan 2020, Furukawa 2020]
- 3-isopropylmalate + NAD+ -> 2-ketoisocaproate + CO2 + NADH + H+ (the enzyme catalyzes a step in leucine biosynthesis); Arabidopsis thaliana [Nozawa 2005]

Substrates and products:
- enzyme does not catalyze the oxidation of L-malate, L-tartrate, D-tartrate, DL-isocitrate or DL-lactate; Methanocaldococcus jannaschii [Drevland 2007]
- no activity with threo-Ds-isocitrate; Saccharomyces cerevisiae, Saccharomyces cerevisiae SK103 [Hsu 1980]
- no substrate: isocitrate; Sulfurisphaera tokodaii, Sulfurisphaera tokodaii 7 [Suzuki 1997]
- reaction scheme based on incorporation of the rate constant of a fast protein conformational change such as domain closure derived from the separately recorded time-dependent formation of the fluorescence resonance energy transfer signal. The rate-limiting step seems to be another slower conformational change that allows product release; Thermus thermophilus [Graczer 2013]
- substrate specificity-determining residues, e.g. L103, T105, A337, and T341, overview; Escherichia coli [Kalinina 2006]
- substrate specificity-determining residues, overview; Thermus thermophilus, Leptospira interrogans, Salmonella enterica subsp. enterica serovar Typhimurium, Clostridium pasteurianum, Bacteroides fragilis, Brassica napus, Arthrospira platensis, Acidithiobacillus ferrooxidans, Azotobacter vinelandii, Agrobacterium tumefaciens, Saccharomyces cerevisiae, Aspergillus niger, Zymoseptoria tritici, Eremothecium gossypii, Ogataea angusta, Cyberlindnera jadinii, [Candida] boidinii, Scheffersomyces stipitis, Candida maltosa, Mycobacterium tuberculosis variant bovis, Thermus aquaticus, Thermus thermophilus HB27 / ATCC BAA-163 / DSM 7039 [Kalinina 2006]
- the enzyme does not show detectable activity for isocitrate using NAD+ as a coenzyme, and is inactive with NADP+; Sulfolobus acidocaldarius, Sulfolobus acidocaldarius MW001 [Takahashi 2016]
- (2R,3S)-3-isopropylmalate + NAD+ -> (2S)-2-isopropyl-3-oxosuccinate + NADH + H+; Thermus thermophilus, Shewanella oneidensis, Shewanella benthica, Arabidopsis thaliana [Merli 2010, Nango 2009, Kasahara 2009, He 2011a, Kotsuka 1996]
- (2R,3S)-3-isopropylmalate + NAD+ -> (2S)-2-isopropyl-3-oxosuccinate + NADH + H+ (mutant enzymes with increased activity); Thermus thermophilus [Suzuki 2010]
- (2R,3S)-3-isopropylmalate + NAD+ -> 2-ketoisocaproate + NADH + H+ + CO2; Methanocaldococcus jannaschii [Drevland 2007]
- (2R,3S)-3-isopropylmalate + NAD+ -> 2-oxoisocaproate + NADH + H+ + CO2; Bacillus subtilis, Thermus thermophilus, Acidithiobacillus ferrooxidans, Saccharomyces cerevisiae, Acetobacter aceti, Acetobacter aceti No 1023, Candida albicans, Cyberlindnera jadinii, Escherichia coli, [Bacillus] caldotenax, [Bacillus] caldolyticus, Weizmannia coagulans, Citrobacter freundii, Citrobacter freundii TIT 01010, Bacillus sp. (in: Bacteria), Bacillus sp. (in: Bacteria) no 38-2, Clostridium butyricum, Clostridium butyricum M588, Saccharomyces cerevisiae SK103, Salmonella enterica subsp. enterica serovar Typhimurium [Onodera 1991, Yamada 1990, Inagaki 1990, Kohlhaw 1988, Okumura 1988, Katsube 1988, Jenkinson 1988, Hamasawa 1987, Sekiguchi 1986a, Sekiguchi 1986b, Urano 1985, Karube 1984, Sekiguchi 1984, Kato 1984, Ishi 1983, Tanaka 1981, Hsu 1980, Parsons 1970, Parsons 1969, Burns 1963, Croft 1987, Wallon 1997a, Searles 1988, Dean 1995, Suzuki 2001]
- (2R,3S)-3-isopropylmalate + NAD+ -> 2-oxoisocaproate + NADH + H+ + CO2; further papers [Aoshima 1997, Akanuma 1997, Chen 1996, Qu 2001, Matsunami 1998, Kawaguchi 1993, Wallon 1997b, Hurley 1994, Moriyma 1995, Tsuchiya 1997, Graczer 2013]
- (2R,3S)-3-isopropylmalate + NAD+ -> 2-oxoisocaproate + NADH + H+ + CO2 (a large movement of domain 1 is induced by substrate binding, which results in the formation of the hydrophobic pocket for the gamma-isopropyl moiety of isopropylmalate); Acidithiobacillus ferrooxidans [Imada 1998]
- (2R,3S)-3-isopropylmalate + NAD+ -> 2-oxoisocaproate + NADH + H+ + CO2 (decarboxylation appears to take place with retention of configuration); Thermus thermophilus [Kakinuma 1989]
- (2R,3S)-3-isopropylmalate + NAD+ -> 2-oxoisocaproate + NADH + H+ + CO2 (erythro-Lg-beta-isopropylmalate); Pseudomonas aeruginosa [Rabin 1969]
- (2R,3S)-3-isopropylmalate + NAD+ -> ?; Sulfurisphaera tokodaii [Sasaki 2008]
- (2R,3S)-3-isopropylmalate + NAD+ -> D-3-isopropyl-2-oxosuccinate + NADH + H+; Sulfurisphaera tokodaii, Sulfurisphaera tokodaii 7 [Suzuki 1997]
- (2R,3S)-3-isopropylmalate + NAD+ <=> (2S)-2-isopropyl-3-oxosuccinate + NADH + H+; Salmonella enterica subsp. enterica serovar Typhimurium, Thermus thermophilus, Acidithiobacillus ferrooxidans [Parsons 1970, Parsons 1969, Suzuki 2001, Akanuma 1997, Matsunami 1998, Kawaguchi 1993]
- (2R,3S)-3-isopropylmalate + NAD+ <=> 2-isopropyl-3-oxosuccinate + NADH + H+; Mycobacterium tuberculosis, Mycobacterium tuberculosis H37Rv [Singh 2005]
- (2R,3S)-3-isopropylmalate + thionicotinamide NAD+ -> 2-oxoisohexanoate + thionicotinamideNADH + CO2; Salmonella enterica subsp. enterica serovar Typhimurium, Pseudomonas aeruginosa [Parsons 1970, Rabin 1969, Parsons 1969]
- (S)-malate + NAD+ -> pyruvate + NADH + CO2 (12% of the activity with 3-isopropylmalate); Acidithiobacillus ferrooxidans [Kawaguchi 1993]
- 3-(2'-methylthio)ethylmalate + NAD+ -> ? + NADH + H+; Arabidopsis thaliana [He 2011a]
- 3-ethylmalate + NAD+ -> 3-ethylpyruvate + NADH + CO2; Acidithiobacillus ferrooxidans [Matsunami 1998]
- 3-ethylmalate + NAD+ -> 3-ethylpyruvate + NADH + CO2 (DL-erythro-beta-ethylmalate); Pseudomonas aeruginosa [Rabin 1969]
- 3-isoamylmalate + NAD+ -> 3-isoamylpyruvate + NADH + CO2; Acidithiobacillus ferrooxidans [Matsunami 1998]
- 3-isopropylmalate + NAD+ -> 2-ketoisocaproate + CO2 + NADH + H+; Arabidopsis thaliana [Nozawa 2005]
- 3-isopropylmalate + NAD+ -> 2-ketoisocaproate + NADH + CO2; Thermus thermophilus, Bacillus subtilis [Graczer 2007, Ohkuri 2007]
- 3-isopropylmalate + NAD+ -> ?; Escherichia coli [Hajdu 2009]
- 3-methylmalate + NAD+ -> 3-methylpyruvate + NADH + CO2; Acidithiobacillus ferrooxidans [Matsunami 1998]
- 3-tert-butylmalate + NAD+ -> 3-tert-butylpyruvate + NADH + CO2; Acidithiobacillus ferrooxidans [Matsunami 1998]
- beta-methylmalate + NAD+ -> 2-oxobutyrate + NADH + CO2 (enzyme catalyzes the final step in the pyruvate pathway to 2-oxobutyrate); Methanocaldococcus jannaschii [Drevland 2007]
- D-3-ethylmalate + NAD+ -> D-3-ethyl-2-oxosuccinate + NADH + H+; Pseudomonas aeruginosa, Sulfurisphaera tokodaii, Sulfurisphaera tokodaii 7 [Rabin 1969, Suzuki 1997]
- D-3-isobutylmalate + NAD+ -> D-3-isobutyl-2-oxosuccinate + NADH + H+; Sulfurisphaera tokodaii, Sulfurisphaera tokodaii 7 [Suzuki 1997]
- D-3-isopentylmalate + NAD+ -> D-3-isopentyl-2-oxosuccinate + NADH + H+; Sulfurisphaera tokodaii, Sulfurisphaera tokodaii 7 [Suzuki 1997]
- D-3-methylmalate + NAD+ -> D-3-methyl-2-oxosuccinate + NADH + H+; Sulfurisphaera tokodaii [Suzuki 1997]
- D-3-t-butylmalate + NAD+ -> D-3-t-butyl-2-oxosuccinate + NADH + H+; Sulfurisphaera tokodaii [Suzuki 1997]
- D-malate + NAD+ -> pyruvate + NADH + CO2; Methanocaldococcus jannaschii, Escherichia coli, Escherichia coli BW25113 [Drevland 2007, Khan 2020]

References:
[Onodera 1991] Onodera, K.; Moriyama, H.; Takenaka, A.; Tanaka, N.; Akutsu, N.; Muro, M.; Oshima, T.; Imada, K.; Sato, M.; Katsube, Y. Crystallization and preliminary X-ray studies of a Bacillus subtilis and Thermus thermophilus HB8 chimeric 3-isopropylmalate dehydrogenase (1991), J. Biochem., 109, 1-2.
[Yamada 1990] Yamada, T.; Akutsu, N.; Miyazaki, K.; Kakinuma, K.; Yoshida, M.; Oshima, T. Purification, catalytic properties, and thermal stability of threo-Ds-3-isopropylmalate dehydrogenase coded by leuB gene from an extreme thermophile, Thermus thermophilus strain HB8 (1990), J. Biochem., 108, 449-456.
[Inagaki 1990] Inagaki, K.; Kawaguchi, H.; Kuwata, Y.; Sugio, T.; Tanaka, H.; Tano, T. Cloning and expression of the Thiobacillus ferrooxidans 3-isopropylmalate dehydrogenase gene in Escherichia coli (1990), J. Ferment. Bioeng., 70, 71-74.
[Kakinuma 1989] Kakinuma, K.; Ozawa, K.; Fujimoto, Y.; Akutsu, N.; Oshima, T. Stereochemistry of the decarboxylation reaction catalysed by 3-isopropylmalate dehydrogenase from the thermophilic bacterium Thermus thermophilus (1989), J. Chem. Soc. Chem. Commun., 1989, 1190-1192.
[Kohlhaw 1988] Kohlhaw, G.B. beta-Isopropylmalate dehydrogenase from yeast (1988), Methods Enzymol., 166, 429-435.
[Okumura 1988] Okumura, H.; Tagami, H.; Fukaya, M.; Masai, H.; Kawamura, Y.; Horinouchi, S.; Beppu, T. Cloning of the beta-isopropylmalate dehydrogenase gene from Acetobacter aceti and its use for construction of a new host-vector system for Acetobacter (1988), Agric. Biol. Chem., 52, 3125-3129.
[Katsube 1988] Katsube, Y.; Tanaka, N.; Takenaka, A.; Yamada, T.; Oshima, T. Crystallization and preliminary X-ray data for 3-isopropylmalate dehydrogenase of Thermus thermophilus (1988), J. Biochem., 104, 679-680.
[Jenkinson 1988] Jenkinson, H.F.; Shep, G.P.; Shepherd, M.G. Cloning and expression of the 3-isopropylmalate dehydrogenase gene from Candida albicans (1988), FEMS Microbiol. Lett., 49, 285-288.
[Hamasawa 1987] Hamasawa, K.; Kobayashi, Y.; Harada, S.; Yoda, K.; Yamasaki, M.; Tamura, G. Molecular cloning and nucleotide sequence of the 3-isopropylmalate dehydrogenase gene of Candida utilis (1987), J. Gen. Microbiol., 133, 1089-1097.
[Sekiguchi 1986a] Sekiguchi, T.; Suda, M.; Sekiguchi, T.; Nosoh, Y. Cloning and DNA homology of 3-isopropylmalate dehydrogenase genes from thermophilic bacilli (1986), FEMS Microbiol. Lett., 36, 41-45.
[Sekiguchi 1986b] Sekiguchi, T.; Ortega-Cesena, J.; Nosoh, Y.; Ohashi, S.; Tsuda, K.; Kanaya, S. DNA and amino-acid sequences of 3-isopropylmalate dehydrogenase of Bacillus coagulans. Comparison with the enzymes of Saccharomyces cerevisiae and Thermus thermophilus (1986), Biochim. Biophys. Acta, 867, 36-44.
[Urano 1985] Urano, N.; Kanayama, H.; Karube, I. Restriction mapping and partial characterization of beta-isopropylmalate dehydrogenase gene cloned from Citrobacter freundii (1985), J. Biotechnol., 2, 39-45.
[Karube 1984] Karube, I.; Urano, N.; Kanayama, H. Cloning and expression of Citrobacter freundii beta-isopropylmalate dehydrogenase gene in both Escherichia coli and Bacillus subtilis (1984), Appl. Microbiol. Biotechnol., 20, 340-343.
[Sekiguchi 1984] Sekiguchi, T.; Harada, Y.; Shishido, K.; Nosoh, Y. Cloning of beta-isopropylmalate dehydrogenase gene from Bacillus coagulans in Escherichia coli and purification and properties of the enzyme (1984), Biochim. Biophys. Acta, 788, 267-273.
[Kato 1984] Kato, C.; Honda, H.; Kudo, T.; Horikoshi, K. Molecular cloning and Expression of beta-isopropylmalate dehydrogenase gene from alkalophilic Bacillus in Escherichia coli (1984), J. Ferment. Technol., 62, 77-80.
[Ishi 1983] Ishi, K.; Kudo, T.; Honda, H.; Horikoshi, K. Molecular cloning of beta-isopropylmalate dehydrogenase gene from Clostridium butyricum M588 (1983), Agric. Biol. Chem., 47, 2313-2317.
[Tanaka 1981] Tanaka, T.; Kawano, N.; Oshima, T. Cloning of 3-isopropylmalate dehydrogenase gene of an extreme thermophile and partial purification of the gene product (1981), Biochemistry, 89, 677-682.
[Hsu 1980] Hsu, Y.P.; Kohlhaw, G.B. Leucine biosynthesis in Saccharomyces cerevisiae. Purification and characterization of beta-isopropylmalate dehydrogenase (1980), J. Biol. Chem., 255, 7255-7260.
[Parsons 1970] Parsons, S.J.; Burns, R.O. beta-Isopropylmalate dehydrogenase (Salmonella typhimurium) (1970), Methods Enzymol., 17A, 793-799.
[Rabin 1969] Rabin, R.; Urbano, C.; Ajl, S.J. Isoenzymes of beta-isopropylmalate dehydrogenase from Pseudomonas aeruginosa (1969), Arch. Biochem. Biophys., 134, 259-261.
[Parsons 1969] Parsons, S.J.; Burns, R.O. Purification and properties of beta-isopropylmalate dehydrogenase (1969), J. Biol. Chem., 244, 996-1003.
[Burns 1963] Burns, R.O.; Umbarger, H.E.; Gross, S.R. The biosythesis of leucine. III. The conversation of alpha-hydroxy-beta-carboxyisocaproate to alpha-ketoisocaproate (1963), Biochemistry, 2, 1053-1058.
[Croft 1987] Croft, J.E.; Love, D.R.; Bergquist, P.L. Expression of leucine genes from an extremely thermophilic bacterium in Escherichia coli (1987), Mol. Gen. Genet., 210, 490-497.
[Wallon 1997a] Wallon, G.; Kryger, G.; Lovett, S.T.; Oshima, T.; Ringe, D.; Petsko, G.A. Crystal structures of Escherichia coli and Salmonella typhimurium 3-isopropylmalate dehydrogenase and comparison with their thermophilic counterpart from Thermus thermophilus (1997), J. Mol. Biol., 266, 1016-1031.
[Searles 1988] Searles, L.L.; Calvo, J.M. Permeabilized cell and radiochemical assay for beta-isopropylmalate dehydrogenase (1988), Methods Enzymol., 166, 225-229.
[Dean 1995] Dean, A.M.; Dvorak, L. The role of glutamate 87 in the kinetic mechanism of Thermus thermophilus isopropylmalate dehydrogenase (1995), Protein Sci., 4, 2156-2167.
[Suzuki 2001] Suzuki, T.; Yasugi, M.; Arisaka, F.; Yamagishi, A.; Oshima, T. Adaptation of a thermophilic enzyme, 3-isopropylmalate dehydrogenase, to low temperatures (2001), Protein Eng., 14, 85-91.
[Aoshima 1997] Aoshima, M.; Oshima, T. Stabilization of Escherichia coli isopropylmalate dehydrogenase by single amino acid substitution (1997), Protein Eng., 10, 249-254.
[Akanuma 1997] Akanuma, S.; Qu, C.; Yamagishi, A.; Tanaka, N.; Oshima, T. Effect of polar side chains at position 172 on thermal stability of 3-isopropylmalate dehydrogenase from Thermus thermophilus (1997), FEBS Lett., 410, 141-144.
[Chen 1996] Chen, R.; Greer, A.; Dean, A.M. Redesigning secondary structure to invert coenzyme specificity in isopropylmalate dehydrogenase (1996), Proc. Natl. Acad. Sci. USA, 93, 12171-12176.
[Qu 2001] Qu, C.; Akanuma, S.; Tanaka, N.; Moriyama, H.; Oshima, T. Design, X-ray crystallography, molecular modelling and thermal stability studies of mutant enzymes at site 172 of 3-isopropylmalate dehydrogenase from Thermus thermophilus (2001), Acta Crystallogr. Sect. D, 57, 225-232.
[Matsunami 1998] Matsunami, H.; Kawaguchi, H.; Inagaki, K.; Eguchi, T.; Kakinuma, K.; Tanaka, H. Overproduction and substrate specificity of 3-isopropylmalate dehydrogenase from Thiobacillus ferrooxidans (1998), Biosci. Biotechnol. Biochem., 62, 372-373.
[Yoda 1995] Yoda, E.; Anraku, Y.; Kirino, H.; Wakagi, T.; Oshima, T. Purification and characterization of 3-isopropylmalate dehydrogenase from a thermoacidophilic archaebacterium Sulfolobus sp. strain 7 (1995), FEMS Microbiol. Lett., 131, 243-247.
[Kawaguchi 1993] Kawaguchi, H.; Inagaki, K.; Kuwata, Y.; Tanaka, H.; Tano, T. 3-Isopropylmalate dehydrogenase from chemolithoautotroph Thiobacillus ferrooxidans: DNA sequence, enzyme purification, and characterization (1993), J. Biochem., 114, 370-377.
[Wallon 1997b] Wallon, G.; Yamamoto, K.; Kirino, H.; Yamagishi, A.; Lovett, S.T.; Petsko, G.A.; Oshima, T. Purification, catalytic properties and thermostability of 3-isopropylmalate dehydrogenase from Escherichia coli (1997), Biochim. Biophys. Acta, 1337, 105-112.
[Hurley 1994] Hurley, J.H.; Dean, A.M. Structure of 3-isopropylmalate dehydrogenase in complex with NAD+: ligand-induced loop closing and mechanism for cofactor specificity (1994), Structure, 2, 1007-1016.
[Imada 1998] Imada, K.; Inagaki, K.; Matsunami, H.; Kawaguchi, H.; Tanaka, H.; Tanaka, N.; Namba, K. Structure of 3-isopropylmalate dehydrogenase in complex with 3-isopropylmalate at 2.0 A resolution: the role of Glu88 in the unique substrate-recognition mechanism (1998), Structure, 6, 971-982.
[Moriyma 1995] Moriyma, H.; Onodera, K.; Sakurai, M.; Tanaka, N.; Kirino-Kagawa, H.; Oshima, T.; Katsube, Y. The crystal structures of mutated 3-isopropylmalate dehydrogenase from Thermus thermophilus HB8 and their relationship to the thermostability of the enzyme (1995), J. Biochem., 117(2), 408-413.
[Tsuchiya 1997] Tsuchiya, D.; Sekiguchi, T.; Takenaka, A. Crystal structure of 3-isopropylmalate dehydrogenase from the moderate facultative thermophile, Bacillus coagulans: two strategies for thermostabilization of protein structures (1997), J. Biochem., 122, 1092-1104.
[Singh 2005] Singh, R.K.; Kefala, G.; Janowski, R.; Mueller-Dieckmann, C.; von Kries, J.P.; Weiss, M.S. The High-resolution Structure of LeuB (Rv2995c) from Mycobacterium tuberculosis (2005), J. Mol. Biol., 346, 1-11.
[Suzuki 2002] Suzuki, T.; Yasugi, M.; Arisaka, F.; Oshima, T.; Yamagishi, A. Cold-adaptation mechanism of mutant enzymes of 3-isopropylmalate dehydrogenase from Thermus thermophilus (2002), Protein Eng., 15, 471-476.
[Ohkuri 2003] Ohkuri, T.; Yamagishi, A. Increased thermal stability against irreversible inactivation of 3-isopropylmalate dehydrogenase induced by decreased van der Waals volume at the subunit interface (2003), Protein Eng., 16, 615-621.
[Nozawa 2005] Nozawa, A.; Takano, J.; Miwa, K.; Nakagawa, Y.; Fujiwara, T. Cloning of cDNAs encoding isopropylmalate dehydrogenase from Arabidopsis thaliana and accumulation patterns of their transcripts (2005), Biosci. Biotechnol. Biochem., 69, 806-810.
[Watanabe 2006a] Watanabe, K.; Yamagishi, A. The effects of multiple ancestral residues on the Thermus thermophilus 3-isopropylmalate dehydrogenase (2006), FEBS Lett., 580, 3867-3871.
[Watanabe 2006b] Watanabe, K.; Ohkuri, T.; Yokobori, S.; Yamagishi, A. Designing thermostable proteins: ancestral mutants of 3-isopropylmalate dehydrogenase designed by using a phylogenetic tree (2006), J. Mol. Biol., 355, 664-674.
[Kalinina 2006] Kalinina, O.V.; Gelfand, M.S. Amino acid residues that determine functional specificity of NADP- and NAD-dependent isocitrate and isopropylmalate dehydrogenases (2006), Proteins, 64, 1001-1009.
[Lunzer 2005] Lunzer, M.; Miller, S.P.; Felsheim, R.; Dean, A.M. The biochemical architecture of an ancient adaptive landscape (2005), Science, 310, 499-501.
[Turakainen 2005] Turakainen, H.; Korhola, M. Cloning, sequencing and application of the LEU2 gene from the sour dough yeast Candida milleri (2005), Yeast, 22, 805-812.
[Suzuki 1998] Suzuki, T.; Moriyama, H.; Hirose, R.; Sakurai, M.; Tanaka, N.; Oshima, T. Crystallization and preliminary X-ray studies on the hyperstable 3-isopropylmalate dehydrogenase from the thermoacidophilic archaeon Sulfolobus sp. strain 7 (1998), Acta Crystallogr. Sect. D, 54, 444-445.
[Suzuki 1997] Suzuki, T.; Inoki, Y.; Yamagishi, A.; Iwasaki, T.; Wakagi, T.; Oshima, T. Molecular and phylogenetic characterization of isopropylmalate dehydrogenase of a thermoacidophilic archaeon, Sulfolobus sp. strain 7 (1997), J. Bacteriol., 179, 1174-1179.
[Drevland 2007] Drevland, R.M.; Waheed, A.; Graham, D.E. Enzymology and evolution of the pyruvate pathway to 2-oxobutyrate in Methanocaldococcus jannaschii (2007), J. Bacteriol., 189, 4391-4400.
[Lee 2008] Lee, C.K.; Cary, S.C.; Murray, A.E.; Daniel, R.M. Enzymic approach to eurythermalism of Alvinella pompejana and its episymbionts (2008), Appl. Environ. Microbiol., 74, 774-782.
[Graczer 2007] Graczer, E.; Varga, A.; Hajdu, I.; Melnik, B.; Szilagyi, A.; Semisotnov, G.; Zavodszky, P.; Vas, M. Rates of unfolding, rather than refolding, determine thermal stabilities of thermophilic, mesophilic, and psychrotrophic 3-isopropylmalate dehydrogenases (2007), Biochemistry, 46, 11536-11549.
[Ohkuri 2007] Ohkuri, T.; Yamagishi, A. The effects of mutations at position 253 on the thermostability of the Bacillus subtilis 3-isopropylmalate dehydrogenase subunit interface (2007), J. Biochem., 141, 791-797.
[Graczer 2009] Graczer, E.; Varga, A.; Melnik, B.; Semisotnov, G.; Zavodszky, P.; Vas, M. Symmetrical refolding of protein domains and subunits: example of the dimeric two-domain 3-isopropylmalate dehydrogenases (2009), Biochemistry, 48, 1123-1134.
[Hajdu 2009] Hajdu, I.; Szilagyi, A.; Kardos, J.; Zavodszky, P. A link between hinge-bending domain motions and the temperature dependence of catalysis in 3-isopropylmalate dehydrogenase (2009), Biophys. J., 96, 5003-5012.
[Sasaki 2008] Sasaki, M.; Uno, M.; Akanuma, S.; Yamagishi, A. Random mutagenesis improves the low-temperature activity of the tetrameric 3-isopropylmalate dehydrogenase from the hyperthermophile Sulfolobus tokodaii (2008), Protein Eng. Des. Sel., 21, 721-727.
[Merli 2010] Merli, A.; Manikandan, K.; Graczer, E.; Schuldt, L.; Singh, R.K.; Zavodszky, P.; Vas, M.; Weiss, M.S. Crystallization and preliminary X-ray diffraction analysis of various enzyme-substrate complexes of isopropylmalate dehydrogenase from Thermus thermophilus (2010), Acta Crystallogr. Sect. F, 66, 738-743.
[Suzuki 2010] Suzuki, Y.; Asada, K.; Miyazaki, J.; Tomita, T.; Kuzuyama, T.; Nishiyama, M. Enhancement of latent 3-isopropylmalate dehydrogenase activity of promiscuous homoisocitrate dehydrogenase by directed evolution (2010), Biochem. J., 431, 401-410.
[Nango 2009] Nango, E.; Yamamoto, T.; Kumasaka, T.; Eguchi, T. Crystal structure of 3-isopropylmalate dehydrogenase in complex with NAD(+) and a designed inhibitor (2009), Bioorg. Med. Chem., 17, 7789-7794.
[Kasahara 2009] Kasahara, R.; Sato, T.; Tamegai, H.; Kato, C. Piezo-adapted (2R,3S)-3-isopropylmalate dehydrogenase of the obligate piezophile Shewanella benthica DB21MT-2 isolated from the 11,000-m depth of the Mariana Trench (2009), Biosci. Biotechnol. Biochem., 73, 2541-2543.
[Nagae 2012a] Nagae, T.; Kawamura, T.; Chavas, L.M.; Niwa, K.; Hasegawa, M.; Kato, C.; Watanabe, N. High-pressure-induced water penetration into 3-isopropylmalate dehydrogenase (2012), Acta Crystallogr. Sect. D, 68, 300-309.
[Nagae 2012b] Nagae, T.; Kato, C.; Watanabe, N. Structural analysis of 3-isopropylmalate dehydrogenase from the obligate piezophile Shewanella benthica DB21MT-2 and the nonpiezophile Shewanella oneidensis MR-1 (2012), Acta Crystallogr. Sect. F, 68, 265-268.
[Graczer 2013] Graczer, E.; Lionne, C.; Zavodszky, P.; Chaloin, L.; Vas, M. Transient kinetic studies reveal isomerization steps along the kinetic pathway of Thermus thermophilus 3-isopropylmalate dehydrogenase (2013), FEBS J., 280, 1764-1772.
[Graczer 2011a] Graczer, E.; Konarev, P.V.; Szimler, T.; Bacso, A.; Bodonyi, A.; Svergun, D.I.; Zavodszky, P.; Vas, M. Essential role of the metal-ion in the IPM-assisted domain closure of 3-isopropylmalate dehydrogenase (2011), FEBS Lett., 585, 3297-3302.
[Miyazaki 2001] Miyazaki, J.; Nakaya, S.; Suzuki, T.; Tamakoshi, M.; Oshima, T.; Yamagishi, A. Ancestral residues stabilizing 3-isopropylmalate dehydrogenase of an extreme thermophile: experimental evidence supporting the thermophilic common ancestor hypothesis (2001), J. Biochem., 129, 777-782.
[He 2011a] He, Y.; Galant, A.; Pang, Q.; Strul, J.; Balogun, S.; Jez, J.; Chen, S. Structural and functional evolution of isopropylmalate dehydrogenases in the leucine and glucosinolate pathways of Arabidopsis thaliana (2011), J. Biol. Chem., 286, 28794-28801.
[Graczer 2011b] Graczer, E.; Merli, A.; Singh, R.K.; Karuppasamy, M.; Zavodszky, P.; Weiss, M.S.; Vas, M. Atomic level description of the domain closure in a dimeric enzyme: Thermus thermophilus 3-isopropylmalate dehydrogenase (2011), Mol. Biosyst., 7, 1646-1659.
[He 2011b] He, Y.; Chen, L.; Zhou, Y.; Mawhinney, T.; Chen, B.; Kang, B.; Hauser, B.; Chen, S. Functional characterization of Arabidopsis thaliana isopropylmalate dehydrogenases reveals their important roles in gametophyte development (2011), New Phytol., 189, 160-175.
[Graczer 2016] Graczer, E.; Szimler, T.; Garamszegi, A.; Konarev, P.V.; Labas, A.; Olah, J.; Pallo, A.; Svergun, D.I.; Merli, A.; Zavodszky, P.; Weiss, M.S.; Vas, M. Dual role of the active site residues of Thermus thermophilus 3-isopropylmalate dehydrogenase: chemical catalysis and domain closure (2016), Biochemistry, 55, 560-574.
[Hamajima 2014] Hamajima, Y.; Nagae, T.; Watanabe, N.; Kato-Yamada, Y.; Imai, T.; Kato, C. Pressure effects on the chimeric 3-isopropylmalate dehydrogenases of the deep-sea piezophilic Shewanella benthica and the atmospheric pressure-adapted Shewanella oneidensis (2014), Biosci. Biotechnol. Biochem., 78, 469-471.
[Hamajima 2016] Hamajima, Y.; Nagae, T.; Watanabe, N.; Ohmae, E.; Kato-Yamada, Y.; Kato, C. Pressure adaptation of 3-isopropylmalate dehydrogenase from an extremely piezophilic bacterium is attributed to a single amino acid substitution (2016), Extremophiles, 20, 177-186.
[Takahashi 2016] Takahashi, K.; Nakanishi, F.; Tomita, T.; Akiyama, N.; Lassak, K.; Albers, S.V.; Kuzuyama, T.; Nishiyama, M. Characterization of two ?-decarboxylating dehydrogenases from Sulfolobus acidocaldarius (2016), Extremophiles, 20, 843-853.
[Pallo 2014] Pallo, A.; Olah, J.; Graczer, E.; Merli, A.; Zavodszky, P.; Weiss, M.S.; Vas, M. Structural and energetic basis of isopropylmalate dehydrogenase enzyme catalysis (2014), FEBS J., 281, 5063-5076.
[Graczer 2015] Graczer, E.; Pallo, A.; Olah, J.; Szimler, T.; Konarev, P.V.; Svergun, D.I.; Merli, A.; Zavodszky, P.; Weiss, M.S.; Vas, M. Glutamate 270 plays an essential role in K+-activation and domain closure of Thermus thermophilus isopropylmalate dehydrogenase (2015), FEBS Lett., 589, 240-245.
[Lee 2016] Lee, S.G.; Nwumeh, R.; Jez, J.M. Structure and mechanism of isopropylmalate dehydrogenase from Arabidopsis thaliana: insights on leucine and aliphatic glucosinolate biosynthesis (2016), J. Biol. Chem., 291, 13421-13430.
[Sharma 2015] Sharma, R.; Sastry, G.N. Deciphering the dynamics of non-covalent interactions affecting thermal stability of a protein: molecular dynamics study on point mutant of Thermus thermophilus isopropylmalate dehydrogenase (2015), PLoS ONE, 10, e0144294.
[He 2013] He, Y.; Dai, S.; Dufresne, C.; Zhu, N.; Pang, Q.; Chen, S. Integrated proteomics and metabolomics of Arabidopsis acclimation to gene-dosage dependent perturbation of isopropylmalate dehydrogenases (2013), PLoS ONE, 8, e57118.
[Kotsuka 1996] Kotsuka, T.; Akanuma, S.; Tomuro, M.; Yamagishi, A.; Oshima, T. Further stabilization of 3-isopropylmalate dehydrogenase of an extreme thermophile, Thermus thermophilus, by a suppressor mutation method (1996), J. Bacteriol., 178, 723-727 .
[Ohmae 2018] Ohmae, E.; Hamajima, Y.; Nagae, T.; Watanabe, N.; Kato, C. Similar structural stabilities of 3-isopropylmalate dehydrogenases from the obligatory piezophilic bacterium Shewanella benthica strain DB21MT-2 and its atmospheric congener S. oneidensis strain MR-1 (2018), Biochim. Biophys. Acta Proteins Proteom., 1866, 680-691 .
[Khan 2020] Khan, M.S.; Gargiulo, S.; Soumillion, P. Promiscuous activity of 3-isopropylmalate dehydrogenase produced at physiological level affords Escherichia coli growth on D-malate (2020), FEBS Lett., 594, 2421-2430 .
[Tang 2020] Tang, X.; Chen, H.; Gu, Z.; Zhang, H.; Chen, Y.Q.; Song, Y.; Chen, W. Role of g6pdh and leuB on lipid accumulation in Mucor circinelloides (2020), J. Agric. Food Chem., 68, 4245-4251 .
[Sharma 2020] Sharma, R.; Sagurthi, S.; Narahari Sastry, G. Elucidating the preference of dimeric over monomeric form for thermal stability of Thermus thermophilus isopropylmalate dehydrogenase A molecular dynamics perspective (2020), J. Mol. Graph. Model., 96, 107530 .
[Furukawa 2020] Furukawa, R.; Toma, W.; Yamazaki, K.; Akanuma, S. Ancestral sequence reconstruction produces thermally stable enzymes with mesophilic enzyme-like catalytic properties (2020), Sci. Rep., 10, 15493 .
[Chen 2021] Chen, L.Q.; Chhajed, S.; Zhang, T.; Collins, J.M.; Pang, Q.; Song, W.; He, Y.; Chen, S. Protein complex formation in methionine chain-elongation and leucine biosynthesis (2021), Sci. Rep., 11, 3524 .
[Akanuma 2019] Akanuma, S.; Bessho, M.; Kimura, H.; Furukawa, R.; Yokobori, S.; Yamagishi, A. Establishment of mesophilic-like catalytic properties in a thermophilic enzyme without affecting its thermal stability (2019), Sci. Rep., 9, 9346 .